Organism: Escherichia coli K-12
Cofactors: NADPH, NADH, NADPH, S-Adenosylmethionine
EC: 4.1.99.17

Function:
Involved in thiamine biosynthetic process. Catalyzes the synthesis of the hydroxymethylpyrimidine phosphate (HMP-P) moiety of thiamine from aminoimidazole ribotide (AIR) in a radical S-adenosyl-L-methionine (SAM)-dependent reaction.

Reactions catalysed:
5-Aminoimidazole ribonucleotide + S-Adenosylmethionine => 3 Hydrogen Ion + Carbon monoxide + Formic acid + L-Methionine + 5'-Deoxyadenosine + 4-amino-2-methyl-5-phosphomethylpyrimidine

Enzyme or complex: HMP-P synthase (Phosphomethylpyrimidine synthase, thiC, UniProt P30136)